LTBP4 (latent transforming growth factor beta binding protein 4)
Signalling relations curated in SPIKE. Organism: Homo sapiens.

Interacts with: TGFB1 (IP) [PMID 16713569]; ATN1 (IP) [PMID 16713569]; GFI1B (IP) [PMID 16713569]